Neutrophils and their different anti-A
Aspergillus fumigatus and Aspergillosis in 2019. Jean-Paul Latgé, et al. Clin Microbiol Rev. 2020 Jan;33(1):e00140-18. PMC6860006, F10

Neutrophils and their different anti-A. fumigatus activities. Neutrophil chemotaxis occurs in two waves and is regulated by (a) epithelium-dependent IL1R/MyD88 signaling and (b) inflammatory monocyte-mediated CARD9 signaling pathways. PTX-3 production by myeloid cells facilitates the anti-A. fumigatus killing by neutrophils. Neutrophils employ mainly ROS-dependent mechanisms of killing against intracellular (conidia) and extracellular (hyphae) fungal morphotypes. Intracellular killing of conidia is mediated by induction of apoptotic-type fungal cell death induced by ROS. Type I IFN and type III interferon signaling occuring via IFNLR1 in neutrophils is a pathway critical for optimal ROS production. IL-17A autocrine production via IL-6/IL-23 and Dectin-2 signaling is required for optimal ROS production. ROS-independent mechanisms of conidia leading to intracellular inhibition are mediated by Zn and Fe starvation by lactoferrin and other effectors. ROS-induced NETosis is another mechanism of inhibition of Aspergillus hyphae without a clear role in immunity in vivo.

Automatic matches of the figure's words to Homo sapiens gene names (unchecked): IL17A, CARD9, MYD88
